Equation: (S)-dihydroorotate + ubiquinone-8 = ubiquinol-8 + orotate
Left side:
- (S)-dihydroorotate: CHEBI:30864; formula C5H5N2O4, charge -1; SMILES O=C1C[C@@H](C(=O)[O-])NC(=O)N1
- ubiquinone-8: CHEBI:61683; formula C49H74O4, charge 0; SMILES COC1=C(OC)C(=O)C(C/C=C(\C)CC/C=C(\C)CC/C=C(\C)CC/C=C(\C)CC/C=C(\C)CC/C=C(\C)CC/C=C(\C)CCC=C(C)C)=C(C)C1=O
Right side:
- ubiquinol-8: CHEBI:61682; formula C49H76O4, charge 0; SMILES COc1c(O)c(C)c(C/C=C(\C)CC/C=C(\C)CC/C=C(\C)CC/C=C(\C)CC/C=C(\C)CC/C=C(\C)CC/C=C(\C)CCC=C(C)C)c(O)c1OC
- orotate: CHEBI:30839; formula C5H3N2O4, charge -1; SMILES O=C([O-])c1cc(=O)[nH]c(=O)[nH]1
Reaction SMILES (left to right): O=C1C[C@@H](C(=O)[O-])NC(=O)N1.COC1=C(OC)C(=O)C(C/C=C(\C)CC/C=C(\C)CC/C=C(\C)CC/C=C(\C)CC/C=C(\C)CC/C=C(\C)CC/C=C(\C)CCC=C(C)C)=C(C)C1=O>>COC1=C(O)C(C)=C(C/C=C(\C)CC/C=C(\C)CC/C=C(\C)CC/C=C(\C)CC/C=C(\C)CC/C=C(\C)CC/C=C(\C)CCC=C(C)C)C(O)=C1OC.O=C1C=C(C(=O)[O-])NC(=O)N1
Status: approved, chemically balanced.
Specific form of: (S)-dihydroorotate + a ubiquinone = orotate + a ubiquinol (RHEA:28691)

Enzyme classification: EC 1.3.5.2, dihydroorotate dehydrogenase (quinone)
Gene Ontology function: GO:0106430 dihydroorotate dehydrogenase (quinone) activity
Rhea entry RHEA:28687.
